EC 3.4.11.7: glutamyl aminopeptidase (BRENDA) (part 5 of 5)
Reaction: release of N-terminal glutamate (and to a lesser extent aspartate) from a peptide

Ewert, J.; Glueck, C.; Strasdeit, H.; Fischer, L.; Stressler, T. Influence of the metal ion on the enzyme activity and kinetics of PepA from Lactobacillus delbrueckii (2018), Enzyme Microb. Technol., 110, 69-78 .
Organisms: Lactobacillus delbrueckii subsp. lactis, Lactobacillus delbrueckii subsp. lactis DSM 20072
Protein: F0HXE4 [Lactobacillus delbrueckii subsp. lactis, Lactobacillus delbrueckii subsp. lactis DSM 20072]
Substrates and products: Asp-Ala + H2O -> Asp + Ala [Lactobacillus delbrueckii subsp. lactis, Lactobacillus delbrueckii subsp. lactis DSM 20072]; Glu-Ala + H2O -> Glu + Ala [Lactobacillus delbrueckii subsp. lactis, Lactobacillus delbrueckii subsp. lactis DSM 20072]; Glu-Gly + H2O -> Glu + Gly [Lactobacillus delbrueckii subsp. lactis, Lactobacillus delbrueckii subsp. lactis DSM 20072]; L-aspartate-beta-naphthylamide + H2O -> L-aspartate + beta-naphthylamine [Lactobacillus delbrueckii subsp. lactis]; L-glutamyl-beta-naphthylamide + H2O -> L-glutamine + beta-naphthylamine [Lactobacillus delbrueckii subsp. lactis]; the wild-type enzyme has a high specificity for N-terminal Asp and Glu. Enzyme specificities of the enzyme-metal variants with different substrates, overview [Lactobacillus delbrueckii subsp. lactis, Lactobacillus delbrueckii subsp. lactis DSM 20072]; Ser-Ala + H2O -> Ser + Ala [Lactobacillus delbrueckii subsp. lactis, Lactobacillus delbrueckii subsp. lactis DSM 20072]
Metals and ions: Co2+ (activates) [Lactobacillus delbrueckii subsp. lactis]; Cu2+ (activates) [Lactobacillus delbrueckii subsp. lactis]; Mn2+ (activates) [Lactobacillus delbrueckii subsp. lactis]; PepA ia a metallopeptidase. The metal center can be described as [M1M2-enzyme], where M1 and M2 indicate the type of metal ion in site 1 and site 2. The activity and reaction kinetics, as well as the pH and temperature profile differ depending on the metal ion used in the reaction or reactivation. Quantification of activity of reactivated recombinant apo-PepA with different metal ions, overview [Lactobacillus delbrueckii subsp. lactis]; Ni2+ (activates) [Lactobacillus delbrueckii subsp. lactis]; Zn2+ (activates) [Lactobacillus delbrueckii subsp. lactis]
Inhibitors (-): acetic acid (inactivates at 50% w/v) [Lactobacillus delbrueckii subsp. lactis]
KM: kinetics [Lactobacillus delbrueckii subsp. lactis]
Specific activity: 0.85 µmol/min/mg (recombinant reactivated CuCu-PepA, pH 7.0, 55°C, substrate L-aspartate-beta-naphthylamide) [Lactobacillus delbrueckii subsp. lactis]; 1.3 µmol/min/mg (recombinant reactivated NiNi-PepA, pH 6.0, 60°C, substrate L-aspartate-beta-naphthylamide) [Lactobacillus delbrueckii subsp. lactis]; 27.2 µmol/min/mg (recombinant reactivated ZnZn-PepA, pH 6.0, 60°C, substrate L-aspartate-beta-naphthylamide) [Lactobacillus delbrueckii subsp. lactis]; 53.3 µmol/min/mg (recombinant reactivated CoCo-PepA, pH 6.0, 65°C, substrate L-aspartate-beta-naphthylamide) [Lactobacillus delbrueckii subsp. lactis]; 78.6 µmol/min/mg (recombinant reactivated MnMn-PepA, pH 6.0, 60°C, substrate L-aspartate-beta-naphthylamide) [Lactobacillus delbrueckii subsp. lactis]
Function: physiological function (aminopeptidase A (PepA) belongs to the group of metallopeptidases with two bound metal ions per subunit, M1M2-PepA, it is specific for the cleavage of N-terminal glutamic (Glu) and aspartic acid (Asp) and, in low amounts, serine (Ser) residues) [Lactobacillus delbrueckii subsp. lactis]
pH optimum: 6 (MnMn-PepA, NiNi-PepA, CoCo-PepA, and ZnZn-PepA) [Lactobacillus delbrueckii subsp. lactis]; 7 (CuCu-PepA) [Lactobacillus delbrueckii subsp. lactis]
pH range: 4-8 (activity range of CuCu-PepA, profile overview) [Lactobacillus delbrueckii subsp. lactis]; 4.5-8 (activity range of CoCo-PepA, NiNi-PepA, and ZnZn-PepA, profiles overview) [Lactobacillus delbrueckii subsp. lactis]; 5-8 (activity range of MnMn-PepA, profile overview) [Lactobacillus delbrueckii subsp. lactis]
Temperature optimum: at 60°C, relative activity of 78% is detected for CoCo (PepA). CuCu(PepA) shows a relative activity of 29% at this temperature [Lactobacillus delbrueckii subsp. lactis]; 55 °C (CuCu-PepA) [Lactobacillus delbrueckii subsp. lactis]; 60 °C (MnMn-PepA, NiNi-PepA, and ZnZn-PepA) [Lactobacillus delbrueckii subsp. lactis]; 65 °C (CoCo-PepA) [Lactobacillus delbrueckii subsp. lactis]
Temperature range: 30-80 °C (activity range, profile overview) [Lactobacillus delbrueckii subsp. lactis]
Organic solvents: acetic acid (inactivates at 50% w/v) [Lactobacillus delbrueckii subsp. lactis]
Cloning: gene pepA, recombinant expression of C-terminally His6-tagged enzyme in Escherichia coli strain BL21(DE3) [Lactobacillus delbrueckii subsp. lactis]
Purification: recombinant C-terminally His6-tagged enzyme from Escherichia coli strain BL21(DE3) by dialysis, nickel affinity chromatography, and desalting gel filtration [Lactobacillus delbrueckii subsp. lactis]
Application: synthesis (the enzyme is interesting for an industrial application, because of the high specificity for N-terminal Asp and Glu) [Lactobacillus delbrueckii subsp. lactis]
Names used: aminopeptidase A [Lactobacillus delbrueckii subsp. lactis]; Lb-PepA [Lactobacillus delbrueckii subsp. lactis]; PepA [Lactobacillus delbrueckii subsp. lactis]

Nakamura, T.; Yamazato, M.; Ishida, A.; Ohya, Y. Excess of aminopeptidase A in the brain elevates blood pressure via the angiotensin II type 1 and bradykinin B2 receptors without dipsogenic effect (2017), Int. J. Hypertens., 2017, 3967595 .
Organisms: Rattus norvegicus, Rattus norvegicus Wistar-Kyoto
Protein: Anpep (P15684) [Rattus norvegicus, Rattus norvegicus Wistar-Kyoto]
Natural substrates and products: angiotensin II + H2O -> angiotensin III + L-Asp [Rattus norvegicus, Rattus norvegicus Wistar-Kyoto]
Inhibitors (-): (S)-3-amino-4-mercapto-butyl sulfonic acid (i.e. EC33) [Rattus norvegicus]; RB150 [Rattus norvegicus]; telmisartan [Rattus norvegicus]
Function: malfunction (excess of aminopeptidase A in the brain elevates blood pressure via the angiotensin II type 1 and bradykinin B2 receptors without dipsogenic effect) [Rattus norvegicus]; physiological function (aminopeptidase A (APA) is an enzyme that hydrolyzes the N-terminal amino acid of peptides, it is expressed in both periphery and brain. Peripheral APA is reported to have the potency to act as both protective and harmful agent on cardiovascular disease. Brain APA contributes to neurogenic hypertension. Conversion of Ang II to Ang III by APA may require elevated blood pressure in the brain. An increase in brain APA elevates the blood pressure via enzymatic activity in a dose-dependent manner. The increase in brain APA does not evoke drinking behavior. AT1 and B2 receptors contribute to the pressor response to brain APA. Increased brain APA activity evokes a pressor response via the AT1 and B2 receptors without dipsogenic effect) [Rattus norvegicus]
Localisation: cytoplasm [Rattus norvegicus]
Source tissue: brain (immunoreactivity of APA in the medulla oblongata, the rostral ventrolateral medulla, and ambiguous nucleus) [Rattus norvegicus]; heart [Rattus norvegicus]; medulla oblongata [Rattus norvegicus]; neuron [Rattus norvegicus]; neutrophil [Rattus norvegicus]
Names used: aminopeptidase A [Rattus norvegicus]; APA [Rattus norvegicus]

Stressler, T.; Ewert, J.; Merz, M.; Funk, J.; Claassen, W.; Lutz-Wahl, S.; Schmidt, H.; Kuhn, A.; Fischer, L. A novel glutamyl (aspartyl)-specific aminopeptidase A from Lactobacillus delbrueckii with promising properties for application (2016), PLoS ONE, 11, e0152139 .
Organisms: Lactobacillus delbrueckii subsp. lactis, Lactobacillus delbrueckii subsp. lactis DSM 20072, Lactococcus lactis ssp. lactis, Lactococcus lactis ssp. lactis DSM 20481
Protein: F0HXE4 [Lactobacillus delbrueckii subsp. lactis, Lactobacillus delbrueckii subsp. lactis DSM 20072]
Substrates and products: L-Asp-4-nitroanilide + H2O -> L-Asp + 4-nitroaniline [Lactococcus lactis ssp. lactis, Lactobacillus delbrueckii subsp. lactis, Lactobacillus delbrueckii subsp. lactis DSM 20072, Lactococcus lactis ssp. lactis DSM 20481]; L-Glu-4-nitroanilide + H2O -> L-Glu + 4-nitroaniline [Lactococcus lactis ssp. lactis, Lactobacillus delbrueckii subsp. lactis, Lactobacillus delbrueckii subsp. lactis DSM 20072, Lactococcus lactis ssp. lactis DSM 20481]
Metals and ions: Co2+ (activates, best at 0.3125 mM) [Lactococcus lactis ssp. lactis]; Co2+ (activates, best at 0.625 mM) [Lactobacillus delbrueckii subsp. lactis]; Mn2+ (activates, best at 0.3125 mM) [Lactococcus lactis ssp. lactis]; Mn2+ (activates, best at 1.25 mM) [Lactobacillus delbrueckii subsp. lactis]; Lb-PepA activity decreases significantly with metal salt concentrations above the optimum concentrations determined [Lactobacillus delbrueckii subsp. lactis]; Lc-PepA activity decreases only slightly or is almost constant with metal salt concentrations above the optimum concentrations determined [Lactococcus lactis ssp. lactis]; Zn2+ (activates, best at 5 mM) [Lactococcus lactis ssp. lactis]; Zn2+ (slight activation, best at 0.625 mM) [Lactobacillus delbrueckii subsp. lactis]
Activators (+): E64 (slight activation) [Lactobacillus delbrueckii subsp. lactis]
Inhibitors (-): 1,10-phenanthroline (21% at 1.0 mM, complete inhibition at 10 mM) [Lactobacillus delbrueckii subsp. lactis]; 1,10-phenanthroline (complete inhibition at 1-10 mM) [Lactococcus lactis ssp. lactis]; 2-mercaptoethanol (58% inhibition at 0.01 mM, 96% at 0.1 mM) [Lactococcus lactis ssp. lactis]; acetone (21.5% inhibition at 4.2% v/v) [Lactobacillus delbrueckii subsp. lactis]; acetone (37.2% inhibition at 4.2% v/v) [Lactococcus lactis ssp. lactis]; dimethylformamide (78.1% inhibition at 4.2% v/v) [Lactobacillus delbrueckii subsp. lactis]; dimethylformamide (84.9% inhibition at 4.2% v/v) [Lactococcus lactis ssp. lactis]; DMSO (15.1% inhibition at 4.2% v/v) [Lactobacillus delbrueckii subsp. lactis]; DMSO (13.9% inhibition at 4.2% v/v) [Lactococcus lactis ssp. lactis]; DTT (12% inhibition at 0.1 mM) [Lactobacillus delbrueckii subsp. lactis]; DTT (69% inhibition at 0.001 mM, 94% at 0.1 mM) [Lactococcus lactis ssp. lactis]; E64 (slight inhibition) [Lactococcus lactis ssp. lactis]; EDTA (complete inhibition at 1.0 mM) [Lactobacillus delbrueckii subsp. lactis, Lactococcus lactis ssp. lactis]; ethanol (16.3% inhibition at 4.2% v/v) [Lactobacillus delbrueckii subsp. lactis]; ethanol (25.7% inhibition at 4.2% v/v) [Lactococcus lactis ssp. lactis]; imidazole (34% inhibition at 40 mM) [Lactobacillus delbrueckii subsp. lactis]; imidazole (21% inhibition at 40 mM) [Lactococcus lactis ssp. lactis]; L-Asp (39.5% inhibition at 10 mM, no inhibition at 0.1-1.0 mM, product inhibition versus substrate L-Asp-4-nitroanilide, and 33.8% inhibition at 10 mM and no inhibition at 0.1-1.0 mM, product inhibition versus substrate L-Glu-4-nitroanilide) [Lactobacillus delbrueckii subsp. lactis]; L-Asp (21.8% inhibition at 10 mM and no inhibition at 0.1-1.0 mM, product inhibition versus substrate L-Asp-4-nitroanilide, and 24.0% inhibition at 10 mM and no inhibition at 0.1-1.0 mM, product inhibition versus substrate L-Glu-4-nitroanilide) [Lactococcus lactis ssp. lactis]; L-Glu (product inhibition of enzyme Lc-PepA, 8.4% inhibition at 0.1 mM, 17.7% at 10 mM, product inhibition versus substrate L-Asp-4-nitroanilide, and 1.47% inhibition at 0.1 mM, 31.4% at 10 mM, product inhibition versus substrate L-Glu-4-nitroanilide) [Lactococcus lactis ssp. lactis]; enzyme Lb-PepA is not product-inhibited by L-Glu. Lb-PepA activity decreases significantly with metal salt concentrations above the optimum concentrations determined. Poor inhibition at 1.0 mM 2-mercaptoethanol, no inhibition by pepstatin A at 0.1-10 mM [Lactobacillus delbrueckii subsp. lactis]; pepstatin A (slight inhibition) [Lactococcus lactis ssp. lactis]; PMSF (35% inhibition at 10 mM) [Lactobacillus delbrueckii subsp. lactis]; PMSF (32% inhibition at 10 mM) [Lactococcus lactis ssp. lactis]; SDS (73% at 1.0 mM, complete inhibition at 10 mM) [Lactobacillus delbrueckii subsp. lactis]; SDS (63% at 1.0 mM, 97% inhibition at 10 mM) [Lactococcus lactis ssp. lactis]
KM: Michaelis-Menten kinetics [Lactococcus lactis ssp. lactis, Lactobacillus delbrueckii subsp. lactis]; 0.19 mM for L-Glu-4-nitroanilide (pH 6.0, 60°C, recombinant enzyme) [Lactococcus lactis ssp. lactis]; 0.34 mM for L-Asp-4-nitroanilide (pH 6.0, 60°C, recombinant enzyme) [Lactococcus lactis ssp. lactis]; 1.21 mM for L-Asp-4-nitroanilide (pH 6.0, 60°C, recombinant enzyme) [Lactobacillus delbrueckii subsp. lactis]; 25.2 mM for L-Glu-4-nitroanilide (pH 6.0, 60°C, recombinant enzyme) [Lactobacillus delbrueckii subsp. lactis]
Source tissue: the Lb-PepA activity decreases during the stationary growth phase, which is caused by degradation of the enzyme [Lactobacillus delbrueckii subsp. lactis]
Subunits: homododecamer (12 * 40000, recombinant His6-tagged enzyme, SDS-PAGE, 12 * 39400, about, sequence calculation) [Lactococcus lactis ssp. lactis]; homododecamer (12 * 41000, recombinant His6-tagged enzyme, SDS-PAGE, 12 * 41100, about, sequence calculation) [Lactobacillus delbrueckii subsp. lactis]
Molecular weight: 470000 Da (recombinant His6-tagged enzyme, gel filtration) [Lactococcus lactis ssp. lactis]; 508000 Da (recombinant His6-tagged enzyme, gel filtration) [Lactobacillus delbrueckii subsp. lactis]
pH optimum: 6 [Lactobacillus delbrueckii subsp. lactis]; 8 [Lactococcus lactis ssp. lactis]
pH range: 5-10 (recombinant enzyme, activity range, profile overview) [Lactococcus lactis ssp. lactis]; 5-8 (recombinant enzyme, activity range, profile overview) [Lactobacillus delbrueckii subsp. lactis]
Temperature optimum: 60 °C [Lactobacillus delbrueckii subsp. lactis]; 65 °C [Lactococcus lactis ssp. lactis]
Temperature range: 10-80 °C (recombinant enzyme, activity range, profile overview) [Lactococcus lactis ssp. lactis]; 20-75 °C (recombinant enzyme, activity range, profile overview) [Lactobacillus delbrueckii subsp. lactis]
Thermal stability: purified recombinant His-tagged enzyme, completely stable for over 70 h [Lactococcus lactis ssp. lactis]; purified recombinant His-tagged enzyme, over 80% activity remaining after 70 h [Lactobacillus delbrueckii subsp. lactis]; 40 °C (purified recombinant His-tagged enzyme, over 60% activity remaining after 70 h) [Lactobacillus delbrueckii subsp. lactis]; 45 °C (purified recombinant His-tagged enzyme, half-life at 5°C is about 20 h, inactivation within 70 h) [Lactococcus lactis ssp. lactis]; 50 °C (purified recombinant His-tagged enzyme, over 15% activity remaining after 70 h) [Lactobacillus delbrueckii subsp. lactis]; 55 °C (purified recombinant His-tagged enzyme, half-life at 65°C is about 4-5 h, inactivation within 65 h) [Lactococcus lactis ssp. lactis]; 60 °C (purified recombinant His-tagged enzyme, inactivation within 10 h) [Lactobacillus delbrueckii subsp. lactis]; 65 °C (purified recombinant His-tagged enzyme, half-life at 65°C is about 2 h, inactivation within 10 h) [Lactococcus lactis ssp. lactis]
Cloning: gene pepA, recombinant expression of C-terminally His6-tagged enzyme and of untagged enzyme in Escherichia coli strain BL21(DE3) [Lactobacillus delbrueckii subsp. lactis]; gene pepA, recombinant expression of C-terminally His6-tagged enzyme in Escherichia coli strain BL21(DE3) [Lactococcus lactis ssp. lactis]
Purification: recombinant C-terminally His6-tagged enzyme from Escherichia coli strain BL21(DE3) by nickel affinity chromatography [Lactococcus lactis ssp. lactis, Lactobacillus delbrueckii subsp. lactis]
Names used: glutamyl (aspartyl)-specific aminopeptidase A [Lactococcus lactis ssp. lactis, Lactobacillus delbrueckii subsp. lactis]; Lb-PepA [Lactobacillus delbrueckii subsp. lactis]; Lc-PepA [Lactococcus lactis ssp. lactis]; see also EC 3.4.11.21 [Lactococcus lactis ssp. lactis, Lactobacillus delbrueckii subsp. lactis]; PepA [Lactococcus lactis ssp. lactis, Lactobacillus delbrueckii subsp. lactis]

Quesada, A.; Segarra, A.B.; Montoro-Molina, S.; de Gracia, M.D.; Osuna, A.; O'Valle, F.; Gomez-Guzman, M.; Vargas, F.; Wangensteen, R. Glutamyl aminopeptidase in microvesicular and exosomal fractions of urine is related with renal dysfunction in cisplatin-treated rats (2017), PLoS ONE, 12, e0175462 .
Organisms: Rattus norvegicus, Rattus norvegicus Wistar
Protein: Enpep (P50123) [Rattus norvegicus, Rattus norvegicus Wistar]
Substrates and products: L-glutamic acid gamma-2-naphthylamide + H2O -> L-glutamate + 2-naphthylamide [Rattus norvegicus, Rattus norvegicus Wistar]
Function: physiological function (an early high increase in the excretion or activity of the enzyme in supernatant of urine from cisplatin-treated rats are correlated with the extent of renal damage) [Rattus norvegicus]
Expression: up-regulated (increase of GluAp in microvesicular and exosomal fractions from cisplatin-treated rats) [Rattus norvegicus]
Localisation: extracellular (in microvesicular and exosomal fractions of urine) [Rattus norvegicus]
Source tissue: kidney [Rattus norvegicus]; urine (in microvesicular and exosomal fractions) [Rattus norvegicus]
pH optimum: 8.7 (assay at) [Rattus norvegicus]
Temperature optimum: 37 °C (assay at) [Rattus norvegicus]
Application: diagnostics (determination of GluAp content or its enzymatic activity in microvesicular and exosomal fractions of urine is an early and predictive biomarker of renal dysfunction in cisplatin-induced nephrotoxicity. Nephrotoxic effect of cisplatin over tubular epithelia can be assessed independently of creatinine status or diuresis, overview. It might also be a very useful marker in pathologies where evaluation of early tubular damage takes relevance) [Rattus norvegicus]
Names used: ENPEP [Rattus norvegicus]; GluAP [Rattus norvegicus]; glutamyl aminopeptidase [Rattus norvegicus]

Couvineau, P.; de Almeida, H.; Maigret, B.; Llorens-Cortes, C.; Iturrioz, X. Involvement of arginine 878 together with Ca2+ in mouse aminopeptidase A substrate specificity for N-terminal acidic amino-acid residues (2017), PLoS ONE, 12, e0184237 .
Organisms: Mus musculus
Protein: Enpep (P16406)
Natural substrates and products: angiotensin II + H2O -> angiotensin III + L-Asp; cholecystokinin-8 + H2O -> ?
Substrates and products: alpha-L-aspartate-beta-naphthylamide + H2O -> L-aspartate + beta-naphthylamine (high activity); alpha-L-glutamyl-beta-naphthylamide + H2O -> L-glutamine + beta-naphthylamine (best substrate); L-alanine-beta-naphthylamide + H2O -> L-alanine + beta-naphthylamine (low activity); L-lysine-beta-naphthylamide + H2O -> L-lysine + beta-naphthylamine (low activity); enzyme APA cleaves the N-terminal glutamyl or aspartyl residue from peptide substrates
Metals and ions: Ca2+ (localized at the bottom of the S1 subsite, activates the enzyme and plays a key role of Arg878 together with Ca2 + in APA substrate specificity for N-terminal acidic amino acid residues by ensuring the optimal positioning of acidic substrates during catalysis. The Ca2+ atom interacts with the acidic side chains of Asp213 and Asp218, the carbonyl group of Glu215 and three water molecules, one of them being engaged in a hydrogen bond with the negatively charged carboxylate side chains of the inhibitors. Ca2+ activation profile of purified recombinant wild-type and mutated His-mAPAs, using an acidic substrate alpha-L-glutamyl-beta-naphthylamide, overview. Enzyme residue Arg878 does not contribute to Ca2+ binding in the S1 subsite); Zn2+ (a zinc metalloprotease, Zn2+ atom is coordinated by the two histidine residues, His385 and His389, of the HEXXH motif, a water molecule, Glu408 of the WLNEG motif and either by one of the oxygen atoms of the phosphate of GluPO3H2, three-dimensional structure modelling)
Inhibitors (-): (4R)-4-amino-5-sulfanylpentanoic acid (a linear competitive inhibitor); (S)-3-amino-4-mercapto-butyl sulfonic acid (i.e. EC33, a selective APA inhibitor, docking analysis in the presence of Ca2+, the ligand interacts with S1 subsite of Arg-878 in murine APA, three-dimensional structure modelling reavealing a change in the volume of the S1 subsite, which may impair the binding and/or the optimal positioning of the substrate in the active site as well as its hydrolysis, overview); 2,6-diaminohexane-1-thiol (a linear competitive inhibitor); 4-amino-4-phosphonobutyric acid (a specific and selective APA inhibitor, a linear competitive inhibitor); methionine-thiol (a linear competitive inhibitor); ligand docking study and molecular dynamics simulations with wild-type and mutant enzymes, overview
Ki: 0.000074 mM for 4-amino-4-phosphonobutyric acid (pH 7.4, temperature not specified in the publication, recombinant His-tagged wild-type enzyme, with 4 mM Ca2+); 0.000118 mM for 2,6-diaminohexane-1-thiol (pH 7.4, temperature not specified in the publication, recombinant His-tagged mutant R878A); 0.000268 mM for (S)-3-amino-4-mercapto-butyl sulfonic acid (pH 7.4, temperature not specified in the publication, recombinant His-tagged wild-type enzyme, with 4 mM Ca2+); 0.000314 mM for (4R)-4-amino-5-sulfanylpentanoic acid (pH 7.4, temperature not specified in the publication, recombinant His-tagged wild-type enzyme, with 4 mM Ca2+); 0.000317 mM for 2,6-diaminohexane-1-thiol (pH 7.4, temperature not specified in the publication, recombinant His-tagged wild-type enzyme); 0.000378 mM for 2,6-diaminohexane-1-thiol (pH 7.4, temperature not specified in the publication, recombinant His-tagged mutant R878K); 0.000475 mM for methionine-thiol (pH 7.4, temperature not specified in the publication, recombinant His-tagged mutant R878A); 0.000619 mM for 4-amino-4-phosphonobutyric acid (pH 7.4, temperature not specified in the publication, recombinant His-tagged mutant R878K, with 4 mM Ca2+); 0.00075 mM for methionine-thiol (pH 7.4, temperature not specified in the publication, recombinant His-tagged wild-type enzyme); 0.00125 mM for methionine-thiol (pH 7.4, temperature not specified in the publication, recombinant His-tagged mutant R878K); 0.00152 mM for (S)-3-amino-4-mercapto-butyl sulfonic acid (pH 7.4, temperature not specified in the publication, recombinant His-tagged mutant R878K, with 4 mM Ca2+); 0.00157 mM for (4R)-4-amino-5-sulfanylpentanoic acid (pH 7.4, temperature not specified in the publication, recombinant His-tagged wild-type enzyme); 0.00172 mM for (4R)-4-amino-5-sulfanylpentanoic acid (pH 7.4, temperature not specified in the publication, recombinant His-tagged mutant R878A); 0.002 mM for (S)-3-amino-4-mercapto-butyl sulfonic acid (pH 7.4, temperature not specified in the publication, recombinant His-tagged mutant R878A, with 4 mM Ca2+); 0.00322 mM for methionine-thiol (pH 7.4, temperature not specified in the publication, recombinant His-tagged mutant R878A); 0.00514 mM for methionine-thiol (pH 7.4, temperature not specified in the publication, recombinant His-tagged mutant R878K); 0.0065 mM for 4-amino-4-phosphonobutyric acid (pH 7.4, temperature not specified in the publication, recombinant His-tagged mutant R878A, with 4 mM Ca2+); 0.00751 mM for 2,6-diaminohexane-1-thiol (pH 7.4, temperature not specified in the publication, recombinant His-tagged mutant R878A, with 4 mM Ca2+); 0.00918 mM for methionine-thiol (pH 7.4, temperature not specified in the publication, recombinant His-tagged wild-type enzyme, with 4 mM Ca2+); 0.01 mM for (4R)-4-amino-5-sulfanylpentanoic acid (pH 7.4, temperature not specified in the publication, recombinant His-tagged mutant R878K); 0.0134 mM for 2,6-diaminohexane-1-thiol (pH 7.4, temperature not specified in the publication, recombinant His-tagged wild-type enzyme, with 4 mM Ca2+); 0.0139 mM for 2,6-diaminohexane-1-thiol (pH 7.4, temperature not specified in the publication, recombinant His-tagged mutant R878K, with 4 mM Ca2+)
KM: Michaelis-Menten kinetics; 0.0391 mM for alpha-L-glutamyl-beta-naphthylamide (pH 7.4, temperature not specified in the publication, recombinant His-tagged wild-type enzyme, with 4 mM Ca2+); 0.165 mM for alpha-L-glutamyl-beta-naphthylamide (pH 7.4, temperature not specified in the publication, recombinant His-tagged wild-type enzyme); 0.221 mM for alpha-L-glutamyl-beta-naphthylamide (pH 7.4, temperature not specified in the publication, recombinant His-tagged mutant R878A, with 4 mM Ca2+); 0.269 mM for alpha-L-glutamyl-beta-naphthylamide (pH 7.4, temperature not specified in the publication, recombinant His-tagged mutant R878K, with 4 mM Ca2+); 1.5 mM for alpha-L-glutamyl-beta-naphthylamide (pH 7.4, temperature not specified in the publication, recombinant His-tagged mutant R878A); 12.5 mM for alpha-L-glutamyl-beta-naphthylamide (pH 7.4, temperature not specified in the publication, recombinant His-tagged mutant R878K)
kcat: 3.12 s-1 for alpha-L-glutamyl-beta-naphthylamide (pH 7.4, temperature not specified in the publication, recombinant His-tagged mutant R878K); 4.95 s-1 for alpha-L-glutamyl-beta-naphthylamide (pH 7.4, temperature not specified in the publication, recombinant His-tagged mutant R878A); 13.9 s-1 for alpha-L-glutamyl-beta-naphthylamide (pH 7.4, temperature not specified in the publication, recombinant His-tagged wild-type enzyme); 22.4 s-1 for alpha-L-glutamyl-beta-naphthylamide (pH 7.4, temperature not specified in the publication, recombinant His-tagged mutant R878A, with 4 mM Ca2+); 81.7 s-1 for alpha-L-glutamyl-beta-naphthylamide (pH 7.4, temperature not specified in the publication, recombinant His-tagged wild-type enzyme, with 4 mM Ca2+); 135 s-1 for alpha-L-glutamyl-beta-naphthylamide (pH 7.4, temperature not specified in the publication, recombinant His-tagged mutant R878K, with 4 mM Ca2+)
kcat/KM: 0.3 mM-1 s-1 for alpha-L-glutamyl-beta-naphthylamide (pH 7.4, temperature not specified in the publication, recombinant His-tagged mutant R878K); 3.3 mM-1 s-1 for alpha-L-glutamyl-beta-naphthylamide (pH 7.4, temperature not specified in the publication, recombinant His-tagged mutant R878A); 84.3 mM-1 s-1 for alpha-L-glutamyl-beta-naphthylamide (pH 7.4, temperature not specified in the publication, recombinant His-tagged wild-type enzyme); 102 mM-1 s-1 for alpha-L-glutamyl-beta-naphthylamide (pH 7.4, temperature not specified in the publication, recombinant His-tagged mutant R878A, with 4 mM Ca2+); 502 mM-1 s-1 for alpha-L-glutamyl-beta-naphthylamide (pH 7.4, temperature not specified in the publication, recombinant His-tagged mutant R878K, with 4 mM Ca2+); 2090 mM-1 s-1 for alpha-L-glutamyl-beta-naphthylamide (pH 7.4, temperature not specified in the publication, recombinant His-tagged wild-type enzyme, with 4 mM Ca2+)
Function: malfunction (mutagenic replacement of Arg-878 with an alanine or a lysine residue decreases the affinity of the recombinant enzymes for the acidic substrate, alpha-L-glutamyl-beta-naphthylamide, with a slight decrease in substrate hydrolysis velocity either with or without Ca2+. In the absence of Ca2+, the mutations modify the substrate specificity of enzyme APA for the acidic substrate. The mutated enzymes hydrolyse more efficiently basic and neutral substrates, although the addition of Ca2+ partially restores the acidic substrate specificity); residue Arg878 together with Ca2+ is responsible in mouse aminopeptidase A for the substrate specificity for N-terminal acidic amino-acid residues by ensuring the optimal positioning of acidic substrates during catalysis. Docking and molecular dynamics simulations using the crystal structure of human aminopeptidase A complexed with Glu and Ca2+, PDB ID 4KXD, overview; physiological function (aminopeptidase A (APA) is a membrane-bound zinc metalloprotease cleaving, in the brain, the N-terminal aspartyl residue of angiotensin II to generate angiotensin III, which exerts a tonic stimulatory effect on the control of blood pressure in hypertensive animals)
Localisation: membrane (membrane-bound)
Source tissue: brain
Variants: Ca2+ activation profile of purified recombinant wild-type and mutated His-mAPAs, using an acidic substrate alpha-L-glutamyl-beta-naphthylamide, overview; R878A (site-directed mutagenesis, the mutant shows decreased affinity for the acidic substrate, alpha-L-glutamyl-beta-naphthylamide, with a slight decrease in substrate hydrolysis velocity either with or without Ca2+ compared to the wild-type enzyme. Analysis of the 3D models of the Arg878 mutated APAs reveals a change in the volume of the S1 subsite, which may impair the binding and/or the optimal positioning of the substrate in the active site as well as its hydrolysis); R878K (site-directed mutagenesis, the mutant shows decreased affinity for the acidic substrate, alpha-L-glutamyl-beta-naphthylamide, with a slight decrease in substrate hydrolysis velocity either with or without Ca2+ compared to the wild-type enzyme. Analysis of the 3D models of the Arg878 mutated APAs reveals a change in the volume of the S1 subsite, which may impair the binding and/or the optimal positioning of the substrate in the active site as well as its hydrolysis)
Subunits: homodimer (2 * 80000); aminopeptidase A (APA) is a 160 kDa homodimeric type II Zn2+ membrane-bound aminopeptidase
Molecular weight: 160000 Da
pH optimum: 7.4 (assay at)
Cloning: recombinant expression of His-tagged wild-type and mutant enzymes in CHO-K1 cells
Purification: recombinant His-tagged wild-type and mutant enzymes from CHO-K1 cells by Co2+ affinity chromatography
Application: drug development (development of potent and selective APA inhibitors crossing the blood-brain barrier after oral administration for use as centrally-acting antihypertensive agents)
Names used: aminopeptidase A; APA; ENPEP; mAPA; type II Zn2+ membrane-bound aminopeptidase

Stressler, T.; Tanzer, C.; Ewert, J.; Claassen, W.; Fischer, L. Simple purification method for a recombinantly expressed native His-tag-free aminopeptidase A from Lactobacillus delbrueckii (2017), Protein Expr. Purif., 131, 7-15 .
Organisms: Lactobacillus delbrueckii subsp. lactis, Lactobacillus delbrueckii subsp. lactis DSM 20072
Protein: F0HXE4 [Lactobacillus delbrueckii subsp. lactis, Lactobacillus delbrueckii subsp. lactis DSM 20072]
Substrates and products: L-Asp-4-nitroanilide + H2O -> L-Asp + 4-nitroaniline [Lactobacillus delbrueckii subsp. lactis, Lactobacillus delbrueckii subsp. lactis DSM 20072]; L-Glu-4-nitroanilide + H2O -> L-Glu + 4-nitroaniline [Lactobacillus delbrueckii subsp. lactis, Lactobacillus delbrueckii subsp. lactis DSM 20072]
Metals and ions: Co2+ (best activating metal ion) [Lactobacillus delbrueckii subsp. lactis]; Cu2+ (activates, but less than Co2+) [Lactobacillus delbrueckii subsp. lactis]
Inhibitors (-): enzyme Lb-PepA is not product inhibited by glutamic acid [Lactobacillus delbrueckii subsp. lactis]
KM: Michaelis-Menten kinetics [Lactobacillus delbrueckii subsp. lactis]
Specific activity: 2.42 µmol/min/mg (purified recombinant untagged enzyme, pH 6.0, 60°C, substrate L-Asp-4-nitroanilide) [Lactobacillus delbrueckii subsp. lactis]
Subunits: homododecamer (12 * 40000, recombinant untagged enzyme, SDS-PAGE) [Lactobacillus delbrueckii subsp. lactis]
Molecular weight: 460000-480000 Da (recombinant untagged enzyme, gel filtration) [Lactobacillus delbrueckii subsp. lactis]
pH optimum: 6 [Lactobacillus delbrueckii subsp. lactis]
Temperature optimum: 65 °C [Lactobacillus delbrueckii subsp. lactis]
Temperature range: 30-80 °C (4.7% of maximal activity at 30°C, 88% at 60°C, and 91% at 70°C, inactivation at 80°C) [Lactobacillus delbrueckii subsp. lactis]
pI: 4.8 (sequence calculation) [Lactobacillus delbrueckii subsp. lactis]; 5.7 (recombinant untagged enzyme, isoelectric focusing) [Lactobacillus delbrueckii subsp. lactis]
Thermal stability: purified recombinant untagged enzyme, pH 7.5, stable for 7 days [Lactobacillus delbrueckii subsp. lactis]; 50 °C (purified recombinant untagged enzyme, pH 7.5, 76% activity remaining after 1 h, inactivated after 24 h) [Lactobacillus delbrueckii subsp. lactis]; 60 °C (purified recombinant untagged enzyme, pH 7.5, inactivation within 1 h) [Lactobacillus delbrueckii subsp. lactis]
Cloning: gene pepA, recombinant expression of C-terminally His6-tagged enzyme in Escherichia coli strain BL21(DE3) [Lactobacillus delbrueckii subsp. lactis]
Purification: recombinant C-terminally His6-tagged enzyme from Escherichia coli strain BL21(DE3) by nickel affinity chromatography, recombinant untagged enzyme from Escherichia coli strain BL21(DE3) by ammonium sulfate fractionation, dialysis, and gel filtration to about 95% purity, method optimization [Lactobacillus delbrueckii subsp. lactis]
Names used: aminopeptidase A [Lactobacillus delbrueckii subsp. lactis]; Lb-PepA [Lactobacillus delbrueckii subsp. lactis]; PepA [Lactobacillus delbrueckii subsp. lactis]